One subsystem of Flahaut2013 - Genome-scale metabolic model of L.lactis (MG1363) (BioModels MODEL1310300000), a genome-scale metabolic model of Lactococcus lactis: 1 reaction and 1 gene.

1. aspartate transaminase
   2_Oxoglutarate + L_Aspartate <=> L_Glutamate + Oxaloacetate  (cytoplasm)
   Genes: llmg_2019

Subsystem: Alanine and aspartate metabolism